Reaction: 2-Oxoglutarate carboxy-lyase
KEGG reaction R00272

Equation
2-Oxoglutarate <=> Succinate semialdehyde + CO2

Compounds
  CO2 (C00011, CO2)
  2-Oxoglutarate (C00026, C5H6O5)
  Succinate semialdehyde (C00232, C4H6O3)

Substrate-product pairs
  2-Oxoglutarate / Succinate semialdehyde (RC00506)

Enzymes
  2-oxoglutarate decarboxylase (EC 4.1.1.71)

Cross-references
  RHEA: 10527
